Organism: Homo sapiens
Source: CollecTRI
Content: signed transcription factor to target gene interactions collected from curated and text-mined resources

Activated targets (24):
- SOX9 (SRY-box transcription factor 9): GEREDB, SIGNOR; PMID 15240568
- CCND1 (cyclin D1): SIGNOR, TRRUST; PMID 19662654, 19778454, 20459685
- VIM (vimentin): GEREDB, TRRUST; PMID 12750294
- ABCB1 (ATP binding cassette subfamily B member 1): SIGNOR, TRRUST; PMID 20459685
- LEP (leptin): GEREDB; PMID 12861022
- CLEC4C (C-type lectin domain family 4 member C): TRRUST; PMID 20483924
- CD36 (CD36 molecule (CD36 blood group)): Pavlidis2021; PMID 25721714
- SSTR2 (somatostatin receptor 2): ExTRI, NTNU curated, SIGNOR; PMID 10207097
- CDKN1C (cyclin dependent kinase inhibitor 1C): ExTRI, NTNU curated; PMID 24396065
- ENC1 (ectodermal-neural cortex 1): GEREDB; PMID 11691783
- TF (transferrin): GEREDB; PMID 16425294
- CFTR (CF transmembrane conductance regulator): GEREDB; PMID 17848139
- MYC (MYC proto-oncogene, bHLH transcription factor): ExTRI, NTNU curated, SIGNOR, TRRUST; PMID 15928669, 18852287, 19561604, 19662654, 19778454, 20133699, 21533051
- LEF1 (lymphoid enhancer binding factor 1): GEREDB, Pavlidis2021; PMID 17335794, 20802155
- CNTNAP2 (contactin associated protein 2): SIGNOR, TRRUST; PMID 22777675
- CXCL8 (C-X-C motif chemokine ligand 8): CytReg; PMID 26123998
- GLCE (glucuronic acid epimerase): GEREDB; PMID 15853773
- NOTUM (notum, palmitoleoyl-protein carboxylesterase): TRRUST; PMID 18429952
- CD24 (CD24 molecule): GEREDB; PMID 16532032
- PLD1 (phospholipase D1): TRRUST; PMID 20442281
- VEGFA (vascular endothelial growth factor A): NTNU curated, TRRUST; PMID 15940626, 18952601
- COPS5 (COP9 signalosome subunit 5): ExTRI, NTNU curated; PMID 18593980
- CDKN1A (cyclin dependent kinase inhibitor 1A): ExTRI, GEREDB, NTNU curated, Pavlidis2021; PMID 19394332, 20947825
- NRXN1 (neurexin 1): SIGNOR, TRRUST; PMID 22777675

Repressed targets (12):
- TYR (tyrosinase): Pavlidis2021; PMID 11382753
- HECA (HECA ribonucleoprotein granule regulator): TRRUST; PMID 22100912
- BMP7 (bone morphogenetic protein 7): Pavlidis2021; PMID 27752241
- KDR (kinase insert domain receptor): ExTRI, NTNU curated; PMID 19029143, 21722264
- CLDN7 (claudin 7): GEREDB; PMID 18519685
- DCT (dopachrome tautomerase): Pavlidis2021; PMID 11382753
- TYRP1 (tyrosinase related protein 1): Pavlidis2021; PMID 11382753
- MITF (melanocyte inducing transcription factor): GEREDB, Pavlidis2021, TRRUST; PMID 11382753, 21519923
- BAMBI (BMP and activin membrane bound inhibitor): GEREDB; PMID 14660579
- IL2RA (interleukin 2 receptor subunit alpha): GEREDB, Pavlidis2021; PMID 16126178
- ID2 (inhibitor of DNA binding 2): GEREDB; PMID 20603605
- PTEN (phosphatase and tensin homolog): TRRUST; PMID 21132538

Targets with no sign in the literature, counted as activated by default (22):
- WNT4 (Wnt family member 4): TRRUST; PMID 21436631
- KLF4 (KLF transcription factor 4): TRRUST; PMID 18977346
- BEST1 (bestrophin 1): GEREDB; PMID 18849347
- BCL2 (BCL2 apoptosis regulator): TRRUST; PMID 23671559
- CCN1 (cellular communication network factor 1): ExTRI; PMID 22540002
- VCAN (versican): TRRUST; PMID 19269971
- JUN (Jun proto-oncogene, AP-1 transcription factor subunit): TRRUST; PMID 19671687
- SKP2 (S-phase kinase associated protein 2): TRRUST; PMID 19174556
- TG (thyroglobulin): ExTRI, NTNU curated; PMID 1840650
- CLDN2 (claudin 2): GEREDB; PMID 14751232
- CD44 (CD44 molecule (IN blood group)): TRRUST; PMID 16311123
- SNCG (synuclein gamma): GEREDB; PMID 19009586
- FST (follistatin): TRRUST; PMID 24667650
- LGR5 (leucine rich repeat containing G protein-coupled receptor 5): TRRUST; PMID 21436631
- CDH1 (cadherin 1): GEREDB; PMID 19443654
- CDX2 (caudal type homeobox 2): GEREDB; PMID 18655789
- SRSF3 (serine and arginine rich splicing factor 3): GEREDB; PMID 18952824
- BIRC5 (baculoviral IAP repeat containing 5): TRRUST; PMID 19131553, 19662654, 19778454
- DEFA6 (defensin alpha 6): TRRUST; PMID 19221600
- DEFA5 (defensin alpha 5): TRRUST; PMID 19221600
- APC (APC regulator of Wnt signaling pathway): GEREDB; PMID 18166348
- SF1 (splicing factor 1): GEREDB; PMID 17383426

Transcription factor: TCF4 (transcription factor 4)
